Reaction: 3 acetyl-CoA (MNXM1104266) + 2-methylpropanoyl-CoA (MNXM1104531) = 3 CoA (MNXM727276) + Delta2,5-3,4,4-trimethylpimeloyl-CoA (MNXM732741) + H2O (WATER)
Not balanced or not checked.
Compounds:
- acetyl-CoA (MNXM1104266; chebi:57288), C23H34N7O17P3S, charge -4, SMILES CC(=O)SCCNC(=O)CCNC(=O)[C@H](O)C(C)(C)COP(=O)([O-])OP(=O)([O-])OC[C@H]1O[C@@H](N2C=NC3=C2N=CN=C3N)[C@H](O)[C@@H]1OP(=O)([O-])[O-]
- 2-methylpropanoyl-CoA (MNXM1104531; chebi:57338), C25H38N7O17P3S, charge -4, SMILES CC(C)C(=O)SCCNC(=O)CCNC(=O)[C@H](O)C(C)(C)COP(=O)([O-])OP(=O)([O-])OC[C@H]1O[C@@H](N2C=NC3=C2N=CN=C3N)[C@H](O)[C@@H]1OP(=O)([O-])[O-]
- CoA (MNXM727276; chebi:57287), C21H32N7O16P3S, charge -4, SMILES CC(C)(COP(=O)([O-])OP(=O)([O-])OC[C@H]1O[C@@H](N2C=NC3=C2N=CN=C3N)[C@H](O)[C@@H]1OP(=O)([O-])[O-])[C@@H](O)C(=O)NCCC(=O)NCCS
- Delta2,5-3,4,4-trimethylpimeloyl-CoA (MNXM732741; metacycM:CPD-869), C31H43N7O19P3S, charge -5, SMILES C/C(=C\C(=O)SCCNC(=O)CCNC(=O)[C@H](O)C(C)(C)COP(=O)([O-])OP(=O)([O-])OC[C@H]1O[C@@H](N2C=NC3=C2N=CN=C3N)[C@H](O)[C@@H]1OP(=O)([O-])[O-])C(C)(C)/C=C/C(=O)[O-]
- H2O (WATER; mnx:WATER), H2O, charge 0, SMILES [H]O[H]

The same reaction in each source database:
- ModelSEED: H2O + 3 CoA + delta2,5-3,4,4-trimethylpimelyl-CoA = 3 Acetyl-CoA + H+ + Isobutyryl-CoA

Names: RXN-13045.c

Source identifiers: ModelSEED rxn23344
MetaNetX MNXR176578
